Regulon: LexA regulon
Species: Idiomarina baltica OS145
Database: RegPrecise 3
Biological process: SOS response
Effector: DNA damage
Regulator family: LexA
Regulator locus tag: OS145_02170
Regulog: LexA - Alteromonadales
Regulator type: Transcription factor
Regulation mode: repressor
Size: 7 genes in 5 operons
Method: comparative genomics reconstruction; positions are relative to the first gene's start codon

Regulated operons:
- uvrD. Site: AACTGGTTGCTTATACAGTA at -66 (score 5.1). Genes: uvrD (OS145_09368): ATP-dependent DNA helicase II.
- lexA. Sites: ACCTGTATATACTCACAGTA at -47 (score 5.4); TACTGTACAGATAAACAGGT at -27 (score 5.6). Genes: lexA (OS145_02170): SOS-response repressor and protease LexA (EC 3.4.21.88).
- imuA-imuB-dnaE2. Site: TACTGTACATATATACAGTA at -36 (score 6.3). Genes: imuA (OS145_09460): Predicted RecA/RadA recombinase; imuB (OS145_09455): DNA polymerase-like protein PA0670; dnaE2 (OS145_09450): DNA polymerase III alpha subunit (EC 2.7.7.7).
- recN. Site: TACTGTATAGGTAAACAGTA at -52 (score 5.8). Genes: recN (OS145_12305): DNA repair protein RecN.
- recA. Site: TACTGTGAATTTATACAGTA at -57 (score 5.7). Genes: recA (OS145_07237): Recombinase A.
